MNXR171673: reaction in the MetaNetX namespace

Reaction: H(+) (MNXM1) + O2 (MNXM735438) + NADPH (MNXM738702) + a tetracycline (MNXM743286) = NADP(+) (MNXM5) + CO (MNXM726637) + a (1S,10aS)-3-(CONH2)-1-(Me2N)-3,3a,4,6-(HO)4-2,5-dioxo-1H,10aH,11H,11aH-cyclopenta[b]anthracene (MNXM743376) + H2O (WATER)
Mass and charge balanced.
Compounds:
- H(+) (MNXM1; mnx:PROTON), H, charge 1, SMILES [H+]
- O2 (MNXM735438; chebi:15379), O2, charge 0, SMILES O=O
- NADPH (MNXM738702; chebi:57783), C21H26N7O17P3, charge -4, SMILES NC(=O)C1=CN([C@@H]2O[C@H](COP(=O)([O-])OP(=O)([O-])OC[C@H]3O[C@@H](N4C=NC5=C4N=CN=C5N)[C@H](OP(=O)([O-])[O-])[C@@H]3O)[C@@H](O)[C@H]2O)C=CC1
- a tetracycline (MNXM743286; chebi:144644), C21H17N2O7*5, charge 0, SMILES [*]C1=CC([*])=C(O)C2=C1C([*])([*])[C@@H]1C(=C(O)[C@]3(O)C(=O)C(C(N)=O)=C([O-])[C@@H]([NH+](C)C)[C@@H]3[C@H]1[*])C2=O
- NADP(+) (MNXM5; chebi:58349), C21H25N7O17P3, charge -3, SMILES NC(=O)C1=CC=C[N+]([C@@H]2O[C@H](COP(=O)([O-])OP(=O)([O-])OC[C@H]3O[C@@H](N4C=NC5=C4N=CN=C5N)[C@H](OP(=O)([O-])[O-])[C@@H]3O)[C@@H](O)[C@H]2O)=C1
- CO (MNXM726637; chebi:17245), CO, charge 0, SMILES [C-]#[O+]
- a (1S,10aS)-3-(CONH2)-1-(Me2N)-3,3a,4,6-(HO)4-2,5-dioxo-1H,10aH,11H,11aH-cyclopenta[b]anthracene (MNXM743376; chebi:144803), C20H17N2O7*5, charge 0, SMILES [*]C1=CC([*])=C(O)C2=C1C([*])([*])[C@@H]1C(=C(O)C3(O)C([C@H]1[*])[C@H](N(C)C)C(=O)C3(O)C(N)=O)C2=O
- H2O (WATER; mnx:WATER), H2O, charge 0, SMILES [H]O[H]

The same reaction in each source database:
- Rhea 61564: a tetracycline + NADPH + O2 + H(+) = a (1S,10aS)-3-(CONH2)-1-(Me2N)-3,3a,4,6-(HO)4-2,5-dioxo-1H,10aH,11H,11aH-cyclopenta[b]anthracene + CO + NADP(+) + H2O
